A biochemical reaction

Equation:
2-Chloro-5-methyl-cis-dienelactone + H2O <=> 2-Chloro-5-methylmaleylacetate

Compounds:
- H2O (C00001, H2O)
- 2-Chloro-5-methyl-cis-dienelactone (C18304, C7H5ClO4)
- 2-Chloro-5-methylmaleylacetate (C18305, C7H7ClO5)

Substrate-product pairs:
- 2-Chloro-5-methyl-cis-dienelactone / 2-Chloro-5-methylmaleylacetate (RC02468)

Pathways:
- Toluene degradation (map00623)
- Microbial metabolism in diverse environments (map01120)

Name of this reaction: dienelactone hydrolase
KEGG reaction R09222

Enzymes:
- carboxymethylenebutenolidase (EC 3.1.1.45)

Orthologs:
- carboxymethylenebutenolidase (clcD, K01061): human CMBL; budding yeast YDL086W; Arabidopsis AT2G32520; E. coli ysgA
